A KEGG ortholog group

## Functional classification
  KEGG Orthology (KO) > Brite Hierarchies > Protein families: genetic information processing > Membrane trafficking
  Membrane trafficking > Autophagy > Other autophagy associated proteins > mTORC2 complex

The ortholog described above: target of rapamycin complex 2 subunit BIT61/BIT2
KEGG ortholog K25577
Symbol: BIT61_2

## Genes in model organisms
  Saccharomyces cerevisiae (budding yeast): BIT2, BIT61
  Schizosaccharomyces pombe (fission yeast): bit61

## References
  Reinke A et al. TOR complex 1 includes a novel component, Tco89p (YPL180w), and cooperates with Ssd1p to maintain cellular integrity in Saccharomyces cerevisiae. J Biol Chem 279:14752-62 (2004) PMID:14736892
